FANCE (Fanconi anemia, complementation group E)
Signalling relations curated in SPIKE. Organism: Homo sapiens.

Member of: FANC(A-B-C-E-F-G-L-M) (complex)
Upstream: CHEK1 activates (+) FANCE by phosphorylation [Wang 2007, PMID 17296736]
Interacts with: FANCF (Y2H) [PMID 12093742, 17145710]; FANCG (Y2H) [PMID 12093742, 17145710]; FANCC (Y2H) [PMID 11157805, 17145710]; FANCD2 (Y2H) [PMID 12093742, 17145710]; FANCA (Y2H) [PMID 12093742, 17145710]